Gabrb3 mouse PMID:29086765
Organism: Mus musculus
Type: Gene Ontology causal activity model
Gene products: Cldn5, Gabrb3, Slc32a1, Tjp1

Activities in causal order:
1. activity of Gabrb3 [PMID 29086765]
   is causally upstream of or within step 8 (neuron migration) [PMID 29086765] (telencephalon at E13-E15 ; neurons that migrate from basal to dorsal telencephalon); step 3 (GABA biosynthetic process) [PMID 29086765] (embryonic periventricular endothelial cells ; telencephalon); step 2 (dorsal lateral ganglionic eminence cell proliferation) [PMID 29086765]; cingulate gyrus development [PMID 29086765] (adult brain (P90) ; cingulate cortex, motor cortex and somatosensory cortex); cerebral cortex development [PMID 29086765] (adult brain (P90) ; cingulate cortex, motor cortex and somatosensory cortex); brain development [PMID 29086765] (adult brain (P90) ; cingulate cortex, motor cortex and somatosensory cortex; adult brain (P90) ; piriform cortex); hippocampus development [PMID 29086765] (The hippocampus of Gabrb3ECKO mice at P90 also showed a deficit in GABAergic neurons when compared to Gabrb- 3fl/fl mice); adult behavior [PMID 29086765] (As a first indication of pathological behavior, 15% of the Gabrb3ECKO mice showed seizure-like symptoms from P14 onward. stress, anxiety, sociability, depression behavior.)
2. dorsal lateral ganglionic eminence cell proliferation
   part of: telencephalon development [PMID 29086765]
3. GABA biosynthetic process
   part of: neuron migration [PMID 29086765]; vasculature development [PMID 29086765]; adult behavior [PMID 29086765]; angiogenesis [PMID 29086765]
4. activity of Slc32a1 [PMID 29086765]
   is causally upstream of or within step 9 (gene expression) [PMID 29086765] (Two hundred and eighty six genes were differentially expressed); step 8 (neuron migration) [PMID 29086765] (E15 periventricular endothelial cells; perturbed neuronal migration); adult behavior [PMID 29086765]; angiogenesis [PMID 29086765] (The angiogenic score of VgatECKO endothelial cells was significantly reduced versus Vgatfl/fl endothelial cells); step 7 (gamma-aminobutyric acid secretion) [PMID 29086765]; step 6 (telencephalon cell migration) [PMID 29086765]; step 5 (tight junction assembly) [PMID 29086765] (E16 Vgatfl/fl cortical blood vessels (Figure 4S) but VgatECKO vessels showed a loss of tight junctions); dendrite morphogenesis [PMID 29086765] (significant alterations in the dendritic morphology of basket cells of VgatECKO somatosensory cortex)
5. tight junction assembly
   part of: establishment of blood-brain barrier [PMID 29086765]
6. telencephalon cell migration
   part of: telencephalon development [PMID 29086765]
7. gamma-aminobutyric acid secretion
   part of: neuron migration [PMID 29086765]; angiogenesis [PMID 29086765]; establishment of blood-brain barrier [PMID 29086765]
8. neuron migration
   part of: telencephalon development [PMID 29086765]
9. gene expression
   input: Cldn5 [PMID 29086765]; Tjp1 [PMID 29086765]
   part of: establishment of blood-brain barrier [PMID 29086765]
10. activity of Gabrb3 [PMID 29086765]
   occurs in: cerebral cortex [PMID 29086765]
   is causally upstream of or within vasculature development [PMID 29086765] (Microvessel densities were significantly reduced in Gabrb3ECKO cortex in comparison with Gabrb3fl/fl cortex. Additionally, vessel diameters were markedly increased in Gabrb3ECKO cortex indicative of morphological alterations when compared to controls)
11. GABA-A receptor activity, enabled by Gabrb3 [PMID 29086765]
   is causally upstream of or within step 12 (vascular endothelial cell proliferation) [PMID 29086765] (periventricular endothelial cells isolated from E15 telencephalon ; in response to GABAA receptor agonist muscimol)
12. vascular endothelial cell proliferation
   part of: angiogenesis [PMID 29086765]
Other statements:
- Gabrb3 (active in cytoplasm (part of endothelial cell)) [PMID 29086765]